BIRC5: innate immunity interactions
Curated in InnateDB. Organism: Homo sapiens.

- LEF1 physically associates with BIRC5 promoter (physical association; BIRC5 DNA). chromatin immunoprecipitation assay, T cell, T-lymphocyte cell line, PMID 21795403
- MYB physically associates with BIRC5 promoter (physical association; BIRC5 DNA). chromatin immunoprecipitation assay, T cell, T-lymphocyte cell line, PMID 21795403